(R)-noradrenaline
Type: small molecule
Organism: Homo sapiens
Identifier: CHEBI:18357

Curated causal relations that act on it:
1. MAOA (Amine oxidase [flavin-containing] A) up-regulates the quantity of (R)-noradrenaline (small molecule) by chemical modification.
  Evidence (PMID 20493079; Homo sapiens, brain): The selective monoamine oxidase inhibitors clorgyline and (−)-deprenyl were used to study the distribution of monoamine oxidase-A and -B (MAO-A, MAO-B) activities towards (−)-noradrenaline and (+),(−)-adrenaline in homogenates from seven different regions of human brain. Noradreanline and adrenaline were substrates for both forms of the enzyme in all regions studied.
2. MAOB (Amine oxidase [flavin-containing] B) up-regulates the quantity of (R)-noradrenaline (small molecule) by chemical modification.
  Evidence (PMID 20493079; Homo sapiens, brain): The selective monoamine oxidase inhibitors clorgyline and (−)-deprenyl were used to study the distribution of monoamine oxidase-A and -B (MAO-A, MAO-B) activities towards (−)-noradrenaline and (+),(−)-adrenaline in homogenates from seven different regions of human brain. Noradreanline and adrenaline were substrates for both forms of the enzyme in all regions studied.